Genetic and Genomic Pathways of Melanoma Development, Invasion and Metastasis
Genetic and Genomic Pathways of Melanoma Development, Invasion and Metastasis. Jyoti Motwani, et al. Genes (Basel). 2021 Oct;12(10):1543. PMC8535311, F1

Schematic of cellular events in the MAPK pathway. MAPK signalling can be initiated by receptor tyrosine kinases (RTKs). Once activated, the RTKs stimulate downstream signalling by RAS, RAF and MEK and ERK, finally resulting in activation of several transcription factors in the nucleus. RAS-GDP is also involved in PI3K signalling through AKT activation.
